Pathway figure: Hidradenitis Suppurativa and Comorbid Disorder Biomarkers, Druggable Genes, New Drugs and Drug Repurposing—A Molecular Meta-Analysis
Paper: Hidradenitis Suppurativa and Comorbid Disorder Biomarkers, Druggable Genes, New Drugs and Drug Repurposing—A Molecular Meta-Analysis. Viktor A. Zouboulis, et al. Pharmaceutics. 2022 Jan;14(1):44. PMC8779519, F4
Automatic matches of the figure's words to Homo sapiens gene names (unchecked): POR, STAM, GFAP

Caption: Hierarchical clustering of HS biomarkers in the KEGG GO JAK-STAT signaling pathway. Genes which are positively regulated in HS are shown in green color. Gray color corresponds to genes with a diversified reported regulation.
